Probable cation-transporting ATPase 13A3 (gene ATP13A3, UniProt Q9H7F0, HMDBP11622, locus 3q29); also called ATPase family homolog up-regulated in senescence cells 1

Organism: Homo sapiens
EC: 7.6.2.16

Associated metabolites
Adenosine triphosphate; Water; ADP; Phosphate

Gene Ontology
Biological process: ATP catabolic process; cation transport
Cellular component: integral to membrane
Molecular function: ATPase activity, coupled to transmembrane movement of ions, phosphorylative mechanism; ATP binding; metal ion binding